GNAT2 (guanine nucleotide binding protein (G protein), alpha transducing activity polypeptide 2)
Signalling relations curated in SPIKE. Organism: Homo sapiens.

- Member of: G-alpha (I) (family); GNA (family)